RHEA:22544: lysoplasmalogenase

Enzyme classification: EC 3.3.2.2, lysoplasmalogenase
Equation: a 1-O-(1Z-alkenyl)-sn-glycero-3-phosphocholine + H2O = a 2,3-saturated aldehyde + sn-glycerol 3-phosphocholine
Left side:
- a 1-O-(1Z-alkenyl)-sn-glycero-3-phosphocholine [1-(Z)-alk-1-enyl-sn-glycero-3-phosphocholine]: CHEBI:77287; formula C10H21NO6PR, charge 0; SMILES */C=C\OC[C@@H](O)COP(=O)([O-])OCC[N+](C)(C)C
- H2O [water]: CHEBI:15377; formula H2O, charge 0; SMILES O
Right side:
- a 2,3-saturated aldehyde [α-CH2-containing aldehyde]: CHEBI:73359; formula C2H3OR, charge 0; SMILES *CC=O
- sn-glycerol 3-phosphocholine [choline alfoscerate]: CHEBI:16870; formula C8H20NO6P, charge 0; SMILES C[N+](C)(C)CCOP(=O)([O-])OC[C@H](O)CO
Reaction SMILES (left to right): */C=C\OC[C@@H](O)COP(=O)([O-])OCC[N+](C)(C)C.[H]O[H]>>*CC([H])=O.C[N+](C)(C)CCOP(=O)([O-])OC[C@H](O)CO
Status: approved, chemically balanced.
Gene Ontology function: GO:0047408 alkenylglycerophosphocholine hydrolase activity
Cross-references: MetaCyc 3.3.2.2-RXN; KEGG R02745

Enzymes curated in Swiss-Prot (12 proteins, 9 organisms):
- Homo sapiens (Human): TMEM86A, Lysoplasmalogenase TMEM86A (Q8N2M4; experimental; PMID:36592658); TMEM86B, Lysoplasmalogenase TMEM86B (Q8N661; experimental; PMID:21515882)
- Legionella pneumophila subsp. pneumophila (strain Philadelphia 1 / ATCC 33152 / DSM 7513): lpg1991, Lysoplasmalogenase (Q5ZU17; experimental; PMID:25445671)
- Mus musculus (Mouse): Tmem86b, Lysoplasmalogenase TMEM86B (Q497J1; by similarity); Tmem86a, Lysoplasmalogenase TMEM86A (Q9D8N3; experimental; PMID:35835749, PMID:36592658)
- Mycobacterium tuberculosis (strain ATCC 25618 / H37Rv): Rv1401, Lysoplasmalogenase (P9WG51; physiological direction left-to-right; experimental; PMID:35314194)
- Rattus norvegicus (Rat): Tmem86b, Lysoplasmalogenase TMEM86B (B0BNF0; experimental; PMID:21515882)
- Bos taurus (Bovine): TMEM86A, Lysoplasmalogenase TMEM86A (Q3MHQ7; by similarity); TMEM86B, Lysoplasmalogenase TMEM86B (Q3T0W0; by similarity)
- Mycobacterium bovis (strain ATCC BAA-935 / AF2122/97): BQ2027_MB1436, Lysoplasmalogenase (P64838; by similarity)
- Mycobacterium tuberculosis (strain CDC 1551 / Oshkosh): MT1445, Lysoplasmalogenase (P9WG50; by similarity)
- Sus scrofa (Pig): TMEM86B, Lysoplasmalogenase TMEM86B (F1RMN2; by similarity)

Literature: PMID:21515882, PMID:3753461, PMID:13783189
